Organism: Homo sapiens

Regulation collected from pathway and interaction resources:
- STAT1 (Signal transducer and activator of transcription 1-alpha/beta) represses transcription of [this gene product] [HOCOMOCO, ORegAnno, PAZAR, DoRothEA confidence A; PMID 22951020]
- Binding partners, no direction known: NAA30 [HINT, IntAct; PMID 19398576, 33961781, 36638802]

Intercellular roles and location: intracellular, transmembrane

Target: NAA35
Identifier: Q5VZE5
Protein name: N-alpha-acetyltransferase 35, NatC auxiliary subunit